phenylpropylene oxide
Homo sapiens, Comparative Toxicogenomics Database, MeSH C509597

Interactions in context:
- GSTM1 protein affects the metabolism of phenylpropylene oxide (PMID 17689871)
